benzoate degradation I (aerobic)

Source: MetaCyc pathway diagram

Processes:
1. O2 + H+ + NADH + benzoate => 3,5-cyclohexadiene-1,2-diol-1-carboxylate + NAD+
   catalysed by: benzoate 1,2-dioxygenase (XylX, XylZ, XylY); benzoate 1,2-dioxygenase (BenA, BenB, BenC)
2. NAD+ + 3,5-cyclohexadiene-1,2-diol-1-carboxylate => NADH + CO2 + catechol
   catalysed by: BenD; XylL

Identifier: PWY-2503
